One subsystem of iCN718, a genome-scale metabolic model of Acinetobacter baumannii AYE: 5 reactions and 2 genes.

1. Glucose-1-phosphate thymidylyltransferase, EC 2.7.7.24
   DTTP C10H13N2O14P3 + D-Glucose 1-phosphate + H+ => DTDPglucose + Diphosphate  (cytosol)
   Rhea 15226, 15227; KEGG R02328; MetaNetX MNXR99846

2. DTDPglucose 4,6-dehydratase, EC 4.2.1.46
   DTDPglucose => DTDP-4-dehydro-6-deoxy-D-glucose + H2O  (cytosol)
   Rhea 17221, 17222; KEGG R06513; MetaNetX MNXR104761

3. DTDP-4-dehydrorhamnose 3,5-epimerase, EC 5.1.3.13
   DTDP-4-dehydro-6-deoxy-D-glucose => DTDP-4-dehydro-6-deoxy-L-mannose  (cytosol)
   Rhea 16970, 16969; KEGG R06514; MetaNetX MNXR104759

4. DTDP-4-dehydrorhamnose reductase, EC 1.1.1.133
   DTDP-4-dehydro-6-deoxy-L-mannose + H+ + NADPH => DTDP-L-rhamnose + NADP+  (cytosol)
   Rhea 21796, 21797; KEGG R02777; MetaNetX MNXR104760

5. UDPglucose 4-epimerase
   DTDPglucose <=> Dtdp-galactose  (cytosol)
   Genes: ABAYE_RS08155 or ABAYE_RS18875

Subsystem: Nucleotide sugars metabolism